2,7-dichlorodibenzo-4-dioxin
Macaca mulatta, Comparative Toxicogenomics Database, MeSH C000925

2,7-dichlorodibenzo-4-dioxin results in increased activity of protein:
- CSK (PMID 9707505)

Interactions in context:
- AHR protein promotes the reaction [2,7-dichlorodibenzo-4-dioxin results in increased activity of CSK protein] (PMID 9707505)
